Reactions recorded in BMDB (Bos taurus)

PC(14:0/18:0) + L-Serine => Choline + PS(14:0/18:0); enzyme: phosphatidylserine synthase 1
PC(14:0/18:1(9Z)) + L-Serine => Choline + PS(14:0/18:1(9Z)); enzyme: phosphatidylserine synthase 1
PC(14:0/18:2(9Z,12Z)) + L-Serine => Choline + PS(14:0/18:2(9Z,12Z)); enzyme: phosphatidylserine synthase 1
PC(14:0/18:3(9Z,12Z,15Z)) + L-Serine => Choline + PS(14:0/18:3(9Z,12Z,15Z)); enzyme: phosphatidylserine synthase 1
PC(14:0/20:3(8Z,11Z,14Z)) + L-Serine => Choline + PS(14:0/20:3(8Z,11Z,14Z)); enzyme: phosphatidylserine synthase 1
PC(14:0/20:4(5Z,8Z,11Z,14Z)) + L-Serine => Choline + PS(14:0/20:4(5Z,8Z,11Z,14Z)); enzyme: phosphatidylserine synthase 1
PC(14:0/22:6(4Z,7Z,10Z,13Z,16Z,19Z)) + L-Serine => Choline + PS(14:0/22:6(4Z,7Z,10Z,13Z,16Z,19Z)); enzyme: phosphatidylserine synthase 1
PC(14:1(9Z)/14:1(9Z)) + L-Serine => Choline + PS(14:1(9Z)/14:1(9Z)); enzyme: phosphatidylserine synthase 1
PC(14:1(9Z)/16:0) + L-Serine => Choline + PS(14:1(9Z)/16:0); enzyme: phosphatidylserine synthase 1
PC(14:1(9Z)/16:1(9Z)) + L-Serine => Choline + PS(14:1(9Z)/16:1(9Z)); enzyme: phosphatidylserine synthase 1
PC(14:1(9Z)/18:0) + L-Serine => Choline + PS(14:1(9Z)/18:0); enzyme: phosphatidylserine synthase 1
PC(14:1(9Z)/18:1(9Z)) + L-Serine => Choline + PS(14:1(9Z)/18:1(9Z)); enzyme: phosphatidylserine synthase 1
PC(14:1(9Z)/18:2(9Z,12Z)) + L-Serine => Choline + PS(14:1(9Z)/18:2(9Z,12Z)); enzyme: phosphatidylserine synthase 1
PC(14:1(9Z)/18:3(9Z,12Z,15Z)) + L-Serine => Choline + PS(14:1(9Z)/18:3(9Z,12Z,15Z)); enzyme: phosphatidylserine synthase 1
PC(14:1(9Z)/20:3(8Z,11Z,14Z)) + L-Serine => Choline + PS(14:1(9Z)/20:3(8Z,11Z,14Z)); enzyme: phosphatidylserine synthase 1
PC(14:1(9Z)/20:4(5Z,8Z,11Z,14Z)) + L-Serine => Choline + PS(14:1(9Z)/20:4(5Z,8Z,11Z,14Z)); enzyme: phosphatidylserine synthase 1
PC(14:1(9Z)/22:6(4Z,7Z,10Z,13Z,16Z,19Z)) + L-Serine => Choline + PS(14:1(9Z)/22:6(4Z,7Z,10Z,13Z,16Z,19Z)); enzyme: phosphatidylserine synthase 1
PC(16:0/16:1(9Z)) + L-Serine => Choline + PS(16:0/16:1(9Z)); enzyme: phosphatidylserine synthase 1
PC(16:0/18:0) + L-Serine => Choline + PS(16:0/18:0); enzyme: phosphatidylserine synthase 1
PC(16:0/18:1(11Z)) + L-Serine => Choline + PS(16:0/18:1(11Z)); enzyme: phosphatidylserine synthase 1
PC(16:0/18:1(9Z)) + L-Serine => Choline + PS(16:0/18:1(9Z)); enzyme: phosphatidylserine synthase 1
PC(16:0/18:2(9Z,12Z)) + L-Serine => Choline + PS(16:0/18:2(9Z,12Z)); enzyme: phosphatidylserine synthase 1
PC(16:0/18:3(6Z,9Z,12Z)) + L-Serine => Choline + PS(16:0/18:3(6Z,9Z,12Z)); enzyme: phosphatidylserine synthase 1
PC(16:0/18:3(9Z,12Z,15Z)) + L-Serine => Choline + PS(16:0/18:3(9Z,12Z,15Z)); enzyme: phosphatidylserine synthase 1
PC(16:0/20:0) + L-Serine => Choline + PS(16:0/20:0); enzyme: phosphatidylserine synthase 1
PC(16:0/20:1(11Z)) + L-Serine => Choline + PS(16:0/20:1(11Z)); enzyme: phosphatidylserine synthase 1
PC(16:0/20:3(8Z,11Z,14Z)) + L-Serine => Choline + PS(16:0/20:3(8Z,11Z,14Z)); enzyme: phosphatidylserine synthase 1
PC(16:0/20:4(5Z,8Z,11Z,14Z)) + L-Serine => Choline + PS(16:0/20:4(5Z,8Z,11Z,14Z)); enzyme: phosphatidylserine synthase 1
PC(16:0/22:0) + L-Serine => Choline + PS(16:0/22:0); enzyme: phosphatidylserine synthase 1
PC(16:0/22:1(13Z)) + L-Serine => Choline + PS(16:0/22:1(13Z)); enzyme: phosphatidylserine synthase 1
PC(16:0/22:6(4Z,7Z,10Z,13Z,16Z,19Z)) + L-Serine => Choline + PS(16:0/22:6(4Z,7Z,10Z,13Z,16Z,19Z)); enzyme: phosphatidylserine synthase 1
PC(16:1(9Z)/16:1(9Z)) + L-Serine => Choline + PS(16:1(9Z)/16:1(9Z)); enzyme: phosphatidylserine synthase 1
PC(16:1(9Z)/18:0) + L-Serine => Choline + PS(16:1(9Z)/18:0); enzyme: phosphatidylserine synthase 1
PC(16:1(9Z)/18:1(9Z)) + L-Serine => Choline + PS(16:1(9Z)/18:1(9Z)); enzyme: phosphatidylserine synthase 1
PC(16:1(9Z)/18:2(9Z,12Z)) + L-Serine => Choline + PS(16:1(9Z)/18:2(9Z,12Z)); enzyme: phosphatidylserine synthase 1
PC(16:1(9Z)/18:3(9Z,12Z,15Z)) + L-Serine => Choline + PS(16:1(9Z)/18:3(9Z,12Z,15Z)); enzyme: phosphatidylserine synthase 1
PC(16:1(9Z)/20:3(8Z,11Z,14Z)) + L-Serine => Choline + PS(16:1(9Z)/20:3(8Z,11Z,14Z)); enzyme: phosphatidylserine synthase 1
PC(16:1(9Z)/20:4(5Z,8Z,11Z,14Z)) + L-Serine => Choline + PS(16:1(9Z)/20:4(5Z,8Z,11Z,14Z)); enzyme: phosphatidylserine synthase 1
PC(16:1(9Z)/22:6(4Z,7Z,10Z,13Z,16Z,19Z)) + L-Serine => Choline + PS(16:1(9Z)/22:6(4Z,7Z,10Z,13Z,16Z,19Z)); enzyme: phosphatidylserine synthase 1
PC(18:0/18:0) + L-Serine => Choline + PS(18:0/18:0); enzyme: phosphatidylserine synthase 1
PC(18:0/18:1(11Z)) + L-Serine => Choline + PS(18:0/18:1(11Z)); enzyme: phosphatidylserine synthase 1
PC(18:0/18:1(9Z)) + L-Serine => Choline + PS(18:0/18:1(9Z)); enzyme: phosphatidylserine synthase 1
PC(18:0/18:2(9Z,12Z)) + L-Serine => Choline + PS(18:0/18:2(9Z,12Z)); enzyme: phosphatidylserine synthase 1
PC(18:0/18:3(6Z,9Z,12Z)) + L-Serine => Choline + PS(18:0/18:3(6Z,9Z,12Z)); enzyme: phosphatidylserine synthase 1
PC(18:0/18:3(9Z,12Z,15Z)) + L-Serine => Choline + PS(18:0/18:3(9Z,12Z,15Z)); enzyme: phosphatidylserine synthase 1
PC(18:0/20:0) + L-Serine => Choline + PS(18:0/20:0); enzyme: phosphatidylserine synthase 1
PC(18:0/20:1(11Z)) + L-Serine => Choline + PS(18:0/20:1(11Z)); enzyme: phosphatidylserine synthase 1
PC(18:0/20:3(8Z,11Z,14Z)) + L-Serine => Choline + PS(18:0/20:3(8Z,11Z,14Z)); enzyme: phosphatidylserine synthase 1
PC(18:0/20:4(5Z,8Z,11Z,14Z)) + L-Serine => Choline + PS(18:0/20:4(5Z,8Z,11Z,14Z)); enzyme: phosphatidylserine synthase 1
PC(18:0/20:4(8Z,11Z,14Z,17Z)) + L-Serine => Choline + PS(18:0/20:4(8Z,11Z,14Z,17Z)); enzyme: phosphatidylserine synthase 1
PC(18:0/22:0) + L-Serine => Choline + PS(18:0/22:0); enzyme: phosphatidylserine synthase 1
PC(18:0/22:1(13Z)) + L-Serine => Choline + PS(18:0/22:1(13Z)); enzyme: phosphatidylserine synthase 1
PC(18:0/22:5(7Z,10Z,13Z,16Z,19Z)) + L-Serine => Choline + PS(18:0/22:5(7Z,10Z,13Z,16Z,19Z)); enzyme: phosphatidylserine synthase 1
PC(18:0/22:6(4Z,7Z,10Z,13Z,16Z,19Z)) + L-Serine => Choline + PS(18:0/22:6(4Z,7Z,10Z,13Z,16Z,19Z)); enzyme: phosphatidylserine synthase 1
PC(18:1(11Z)/18:1(11Z)) + L-Serine => Choline + PS(18:1(11Z)/18:1(11Z)); enzyme: phosphatidylserine synthase 1
PC(18:1(11Z)/18:2(9Z,12Z)) + L-Serine => Choline + PS(18:1(11Z)/18:2(9Z,12Z)); enzyme: phosphatidylserine synthase 1
PC(18:1(11Z)/18:3(6Z,9Z,12Z)) + L-Serine => Choline + PS(18:1(11Z)/18:3(6Z,9Z,12Z)); enzyme: phosphatidylserine synthase 1
PC(18:1(11Z)/18:3(9Z,12Z,15Z)) + L-Serine => Choline + PS(18:1(11Z)/18:3(9Z,12Z,15Z)); enzyme: phosphatidylserine synthase 1
PC(18:1(11Z)/20:0) + L-Serine => Choline + PS(18:1(11Z)/20:0); enzyme: phosphatidylserine synthase 1
PC(18:1(11Z)/20:1(11Z)) + L-Serine => Choline + PS(18:1(11Z)/20:1(11Z)); enzyme: phosphatidylserine synthase 1